HrcA - Bifidobacteriaceae
Bifidobacteriaceae, RegPrecise 3

Biological process: Heat shock response
Effector: Heat shock
Regulator family: HrcA
Regulator type: Transcription factor
Regulation mode: repressor
Genomes: Bifidobacterium longum NCC2705 (4 genes); Bifidobacterium adolescentis ATCC 15703 (4 genes); Bifidobacterium longum subsp. infantis ATCC 15697 (4 genes); Bifidobacterium bifidum NCIMB 41171 (4 genes); Bifidobacterium dentium Bd1 (4 genes); Bifidobacterium animalis subsp. lactis AD011 (4 genes); Bifidobacterium breve DSM 20213 (4 genes); Bifidobacterium angulatum DSM 20098 (2 genes); Gardnerella vaginalis 409-05 (2 genes); Bifidobacterium gallicum DSM 20093 (4 genes)
Most common sites: TTAGCACTCGAGTTGGCAGAGTGCTAA, TTAGCACTCGGAGGTCGAGAGTGATAA, TCACGACTCGACGCTTGCGAGTGATAA, TTAGCACTCAAGCCTAAGGAGTGCTAA, TTGGCACTCGGCGGGCGCGAGTGCTAA, TTGGCACTCTCGACGTGAGAGTGCTAA

Regulated gene orthologs, most conserved first:
- groL (Heat shock protein 60 family chaperone GroEL): 10 of 10 genomes (BL0002, BAD_0565, Blon_0694, BbifN4_010100002804, BDP_0772, BLA_1183, BIFBRE_00532, BIFANG_00586, HMPREF0424_0717, BIFGAL_01875)
- groS (Heat shock protein 60 family co-chaperone GroES): 10 of 10 genomes (BL1558, BAD_0292, Blon_2257, BbifN4_010100007652, BDP_0405, BLA_0343, BIFBRE_00229, BIFANG_00124, HMPREF0424_0234, BIFGAL_00768)
- hrcA (Heat-inducible transcription repressor HrcA): 8 of 10 genomes (BL0718, BAD_0828, Blon_1097, BbifN4_010100004769, BDP_1146, BLA_1356, BIFBRE_01333, BIFGAL_01682)
- dnaJ (Chaperone protein DnaJ): 8 of 10 genomes (BL0719, BAD_0827, Blon_1098, BbifN4_010100004764, BDP_1147, BLA_1355, BIFBRE_01334, BIFGAL_01681)
